An overview on current molecular tools for heterologous gene expression in Trichoderma
An overview on current molecular tools for heterologous gene expression in Trichoderma. Irene Tomico-Cuenca, et al. Fungal Biol Biotechnol. 2021;8:11. PMC8549263, F3

Pyrimidine biosynthetic pathway
